# Diphenylguanidine Drug Metabolism (SMP0130671)

Organism: Homo sapiens
Category: Metabolite Pathway / Metabolic

## Proteins
Solute carrier organic anion transporter family member 1B1 (SLCO1B1, Q9Y6L6)

## Compounds and other labels in the diagram
Liver

## Summary
Diphenylguanidine is a drug that is not metabolized by the human body as determined by current research and biotransformer analysis. Diphenylguanidine passes through the liver and is then excreted from the body mainly through the kidney.

## References
PMID 29126136, PMID 10358072, PMID 10601278, PMID 10644574